Organism: Homo sapiens
Assembly: Heterohexamer

Components:
- IL6 processed chain (Interleukin-6, UniProt P05231-PRO_0000015582), 2 copies
- IL6R (Interleukin-6 receptor subunit alpha, UniProt P08887-1), 2 copies
- IL6ST (Interleukin-6 receptor subunit beta, UniProt P40189-1), 2 copies

Disease: Cancer [MONDO:0004992]: A tumor composed of atypical neoplastic, often pleomorphic cells that invade other tissues. Malignant neoplasms often metastasize to distant anatomic sites and may recur after excision. Several solid tumours and hematologic malignancies have been linked to the activation of JAK/STAT signalling.
Evidence: biological system reconstruction evidence based on inference from background scientific knowledge used in manual assertion (ECO:0005547)
References: PMID 30279168, PMID 35371975, PMID 37069261

Complex: Membrane bound interleukin-6 mIL6R receptor-ligand cluster-signalling complex
Complex Portal accession: CPX-8968
Also called: IL-6 cluster signalling complex; IL-6-receptor complex; IL-6-IL-6RA-gp130 complex; CDF-CD126-CD130 complex; BSF-2-gp80-gp130 complex; IL-6-gp80-gp130 complex; IL-6-CD126-CD130 receptor complex

Symmetrical 2:2:2 complex formed on the binding of interleukin-6 (IL6) to the IL6 specific alpha receptor (IL6R) and the signal transducing component, IL6ST (glycoprotein 130, gp130). IL6 binds to IL6R with low affinity but the IL6:IL6R dimer binds to IL6ST with high affinity resulting in trimer formation. A hexameric complex is formed upon the interaction between IL6 of one trimer and the D1 domain on site-3 of IL6ST of the other trimer. IL6R exists in soluble (sIL6R) and membrane bound (mIL6R) forms, and complex formation results in the induction of either a pro-inflammatory trans-signalling pathway (CPX-8967), or a classical anti-inflammatory signalling cascade (CPX-623) leading to protective and regenerative outcomes, respectively. This complex (CPX-8968) is involved in cluster signalling, a third mechanism of IL6 signalling where preformed complexes of membrane-bound IL6-mIL6R on one cell (transmitting cell) activate an IL6ST receptor on another neighbouring cell (receiving cell) to initiate signal transduction. IL6 cluster signalling can be neutralized upon soluble IL6ST binding directly to the IL6-IL6R complex on a transmitting cell. Ligand-receptor assembly results in the formation of the complete complex, inducing the transphosphorylation of IL6ST-associated JAK1/2 and TYK2 molecules as well as phosphorylation of the cytoplasmic tails of the IL6ST receptor. Phosphorylated STAT3 dissociates from the receptors, dimerize and translocate into the nucleus where they induce the transcription of IL6 target genes. IL6 is a pleiotropic cytokine involved in regulating inflammatory responses as well as co-ordinating developmental, metabolic and neuronal processes. Plays an essential role in B-cell differentiation and modulation of acute-phase responses. Involved in lymphocyte and monocyte differentiation. Acts on B-cells, T-cells, hepatocytes, hematopoietic progenitor cells and cells of the CNS. Cluster-signalling mediates the priming of pathogenic T-helper 17 cells. Dysregulation of the IL6 signalling pathway and in particular JAK1/STAT3 activity is associated with diseases such as Rheumatoid arthritis (RA), inflammatory bowel disease (IBD), and various cancers. The IL6/JAK/STAT3 signalling pathway is aberrantly overactive in patients with chronic inflammatory conditions and in those with haematopoietic malignancies or solid tumours, and targeting components of the IL6/JAK/STAT3 pathway has been shown to inhibit growth of tumour cells and relieve immunosuppression in the tumour microenvironment.

Properties: IL6 is composed of four-helical bundles linked by loops formed by a disulphide bond and an additional mini-helix. The four helices are arranged in an up-up-down-down fashion such that helices A and B run in the same direction and are linked by a long loop while C and D run in the opposite direction and are linked by a short loop. IL6 contains three binding sites, with site-1 responsible for IL6R binding, site-2 for the first IL6ST molecule and site-3, the second IL6ST molecule. Catalytic activity resides with five tyrosine residues (Tyr-759, Tyr-767, Tyr-814, Tyr-905, and Tyr-915) on the cytoplasmic tail of IL6ST. Phosphorylated IL6ST serves as a docking site for STAT1 and STAT3 that are in turn phosphorylated by the JAKs at Tyr-701 and Tyr-705, respectively.

Gene Ontology: plasma membrane (GO:0005886); interleukin-6 receptor complex (GO:0005896); receptor signaling pathway via JAK-STAT (GO:0007259); interleukin-6-mediated signaling pathway (GO:0070102); T-helper 17 cell lineage commitment (GO:0072540); autocrine signaling (GO:0035425); paracrine signaling (GO:0038001); protein tyrosine kinase activity (GO:0004713); transmembrane receptor protein tyrosine kinase activity (GO:0004714); interleukin-6 receptor activity (GO:0004915)